MNXR153595: Aminomethyltransferase

Reaction: (6S)-5-formyl-5,6,7,8-tetrahydrofolate (MNXM1091982) + H(+) (MNXM1) = (6R)-5,10-methenyltetrahydrofolate (MNXM511) + H2O (WATER)
Mass and charge balanced.
Compounds:
- (6S)-5-formyl-5,6,7,8-tetrahydrofolate (MNXM1091982; chebi:57457), C20H21N7O7, charge -2, SMILES NC1=NC2=C(C(=O)N1)N(C=O)[C@@H](CNC1=CC=C(C(=O)N[C@@H](CCC(=O)[O-])C(=O)[O-])C=C1)CN2
- H(+) (MNXM1; mnx:PROTON), H, charge 1, SMILES [H+]
- (6R)-5,10-methenyltetrahydrofolate (MNXM511; chebi:57455), C20H20N7O6, charge -1, SMILES NC1=NC2=C(C(=O)N1)[N+]1=CN(C3=CC=C(C(=O)N[C@@H](CCC(=O)[O-])C(=O)[O-])C=C3)C[C@H]1CN2
- H2O (WATER; mnx:WATER), H2O, charge 0, SMILES [H]O[H]
EC numbers: 2.1.2.10 (aminomethyltransferase); 3.5.4.9 (methenyltetrahydrofolate cyclohydrolase)

The same reaction in each source database:
- BiGG FOMETRi (Aminomethyltransferase): H2O H2O + 5,10-Methenyltetrahydrofolate = 5-Formyltetrahydrofolate + H+
- BiGG MTAM (5,10-Methenyltetrahydrofolate aminomethyltransferase): H2O H2O + 5,10-Methenyltetrahydrofolate = 5-Formyltetrahydrofolate + 2 H+
- BiGG MTAM_1 (MTAM 1): H2O H2O + 5,10-Methenyltetrahydrofolate = 5-Formyltetrahydrofolate + 2 H+
- BiGG THFAT (Tetrahydrofolate aminomethyltransferase): 5-Formyltetrahydrofolate + H+ = H2O H2O + 5,10-Methenyltetrahydrofolate
- BiGG THFATm (Tetrahydrofolate aminomethyltransferase mitochondrial): 5-Formyltetrahydrofolate + H+ = H2O H2O + 5,10-Methenyltetrahydrofolate
- KEGG R02300 (S-aminomethyldihydrolipoylprotein:(6S)-tetrahydrofolate aminomethyltransferase (ammonia-forming)): Folinic acid <=> 5,10-Methenyltetrahydrofolate + H2O
- Rhea 34767: (6R)-5,10-methenyltetrahydrofolate + H2O = (6S)-5-formyl-5,6,7,8-tetrahydrofolate + H(+)
- SABIO-RK 2262: 5-Formyltetrahydrofolate = H2O + 5,10-Methenyltetrahydrofolate
- ModelSEED rxn01652 (S-Aminomethyldihydrolipoylprotein:(6S)-tetrahydrofolate aminomethyltransferase (ammonia-forming); R02300; S-Aminomethyldihydrolipoylprotein:(6S)-tetrahydrofolate; aminomethyltransferase (ammonia-forming); tetrahydrofolate aminomethyltransferase): H2O + 5-10-Methenyltetrahydrofolate = H+ + 5-Formyltetrahydrofolate
- ModelSEED rxn24149 (RXN-6321.m; S-Aminomethyldihydrolipoylprotein:(6S)-tetrahydrofolate; S-Aminomethyldihydrolipoylprotein:(6S)-tetrahydrofolate aminomethyltransferase (ammonia-forming); aminomethyltransferase (ammonia-forming); tetrahydrofolate aminomethyltransferase): H2O + 5-10-Methenyltetrahydrofolate = H+ + 5-Formyltetrahydrofolate
- VMH FOMETR: h + 5-formyltetrahydrofolate(2-) => Water + 5,10-Methenyltetrahydrofolate
- VMH r0522: Water + 5,10-Methenyltetrahydrofolate => h + 5-formyltetrahydrofolate(2-)
